EC 3.1.3.34, deoxynucleotide 3'-phosphatase (SABIO-RK enzyme)
Other names: deoxyribonucleotide 3'-phosphohydrolase; 3'-deoxynucleotidase; 3'-deoxyribonucleotidase
Class: Hydrolases > Acting on ester bonds > Phosphoric monoester hydrolases

Reactions measured:
- H2O + Deoxynucleoside 3'-phosphate <-> Phosphate + 2'-Deoxynucleoside
- H2O + Deoxythymidine 3'-phosphate <-> Phosphate + Thymidine